EC 2.4.1.101: alpha-1,3-mannosyl-glycoprotein 2-beta-N-acetylglucosaminyltransferase (BRENDA) (part 1 of 4)
Reaction: UDP-N-acetyl-D-glucosamine + 3-(alpha-D-mannosyl)-beta-D-mannosyl-R = UDP + 3-(2-[N-acetyl-beta-D-glucosaminyl]-alpha-D-mannosyl)-beta-D-mannosyl-R
Class: Transferases > Glycosyltransferases > Hexosyltransferases
Synonyms: acetylglucosaminyltransferase, uridine diphosphoacetylglucosamine-alpha-1,3-mannosylglycoprotein beta-1,2-N-, alpha-1,3-mannosyl-glycoprotein beta-1,2-N-acetylglucosaminyltransferase, alpha3-D-mannoside-beta-1,2-N-acetylglucosaminyltransferase I, AtGnTI, beta-1-2 GlcNAc transferase, ChGnTI, GlcNAc transferase I, GlcNAc-T I, GlcNAcT-I, gly-12, GLY-13, gly-14, GnT I, GnT-I, GnT1, GnTI, Golgi N-glycan branching N-acetylglucosaminyltransferase I, HuGnTI, MGAT1, N-acetylglucosaminyltransferase I, N-acetylglucosaminyltransferases I, N-glycosyl-oligosaccharide-glycoprotein N-acetylglucosaminyltransferase I, NT, pigGnT-I, TbGnTI, UDP-GlcNAc:alpha3-D-mannoside beta1,2-N-acetylglucosaminyltransferase, UDP-GlcNAc:alpha3-D-mannoside beta1,2-N-acetylglucosaminyltransferase I, UDP-GlcNac:alpha3-D-mannoside beta1,2-Nacetylglucosaminyltransferase I, UDP-GlcNAc:alpha3-D-mannoside beta1-2-N-acetylglucosaminyltransferase I, UDP-N-acetyl-D-glucosamine:glycoprotein (N-acetyl-D-glucosamine to alpha-D-mannosyl-1,3-(R1)-beta-D-mannosyl-R2) beta-1,2-N-acetyl-D-glucosaminyltransferase, UDP-N-acetylglucosamine:alpha-3-D-mannoside beta-1,2-N-acetylglucosaminyltransferase I, UDP-N-acetylglucosaminyl:alpha-1,3-D-mannoside-beta-1,2-N-acetylglucosaminyltransferase I, UDP-N-acetylglucosaminyl:alpha-3-D-mannoside beta-1,2-N-acetylglucosaminyltransferase I, UDP-N-GlcNAc:alpha3-D-mannoside beta-1,2-N-acetylglucosaminyltransferase I, uridine diphosphoacetylglucosamine-alpha-1,3-mannosylglycoprotein beta-1,2-N-acetylglucosaminyltransferase
KEGG pathways: N-Glycan biosynthesis; Various types of N-glycan biosynthesis
MetaCyc pathways: complex N-linked glycan biosynthesis (plants); complex N-linked glycan biosynthesis (vertebrates)

Tezuka, K.; Hayashi, M.; Ishihara, H.; Akazawa, T.; Takahashi, N. Studies on synthetic pathway of xylose-containing N-linked oligosaccharides deduced from substrate specificities of the processing enzymes in sycamore cells (Acer pseudoplatanus L.) (1992), Eur. J. Biochem., 203, 401-413.
Organisms: Acer pseudoplatanus
Protein: sycamore
Substrates and products: UDP + N-acetyl-D-glucosaminyl-1,2-alpha-D-mannosyl-1,3-(alpha-D-mannosyl-1,6)-beta-D-mannosyl-1,4-N-acetyl-D-glucosaminyl-pyridinylamine -> ?; UDP-N-acetyl-D-glucosamine + alpha-D-mannosyl-1,3-(alpha-D-mannosyl-1,6)-beta-D-mannosyl-1,4-N-acetyl-D-glucosaminyl-R -> UDP + N-acetyl-D-glucosaminyl-1,2-alpha-D-mannosyl-1,3-(alpha-D-mannosyl-1,6)-beta-D-mannosyl-1,4-N-acetyl-D-glucosaminyl-R (pyridylamine; product: R: pyridylamine); UDP-N-acetyl-D-glucosamine + alpha-D-mannosyl-1,6-(alpha-D-mannosyl-1,3)-alpha-D-mannosyl-1,6-(alpha-D-mannosyl-1,3)-beta-D-mannosyl-1,4-N-acetyl-D-glucosaminyl-R -> UDP + alpha-D-mannosyl-1,6-(alpha-D-mannosyl-1,3)-alpha-D-mannosyl-1,6-(N-acetyl-D-glucosaminyl-1,2-alpha-D-mannosyl-1,3)-beta-D-mannosyl-1,4-N-acetyl-D-glucosaminyl-R (R: pyridinylamine; product: pyridinylamine)
Metals and ions: Mn2+ (requirement)
KM: 0.43 mM for N-acetyl-D-glucosaminyl-1,2-alpha-D-mannosyl-1,3-(alpha-D-mannosyl-1,6)-beta-D-mannosyl-1,4-N-acetyl-D-glucosaminyl-pyridinylamine
Localisation: Golgi apparatus; membrane
Source tissue: cell suspension culture
pH optimum: 6
Temperature optimum: 37 °C (assay at)

M๖ller, G.; Reck, F.; Paulsen, H.; Kaur, K.J.; Sarkar, M.; Schachter, H.; Brockhausen, I. Control of glycoprotein synthesis: substrate specificity of rat liver UDP-GlcNAc: Man-alpha-3R-beta-2-N-acetylglucosaminyltransferase I using synthetic substrate analogs (1992), Glycoconj. J., 9, 180-190.
Organisms: Rattus norvegicus
Natural substrates and products: UDP-N-acetyl-D-glucosamine + alpha-D-mannosyl-1,6-(alpha-D-mannosyl-1,3)-alpha-D-mannosyl-1,6-(alpha-D-mannosyl-1,3)-beta-D-mannosyl-1,4-N-acetyl-D-glucosaminyl-1,4-N-acetyl-D-glucosaminyl-Asn-peptide -> UDP + alpha-D-mannosyl-1,6-(alpha-D-mannosyl-1,3)-alpha-D-mannosyl-1,6-(N-acetyl-D-glucosaminyl-1,2-alpha-D-mannosyl-1,3)-beta-D-mannosyl-1,4-N-acetyl-D-glucosaminyl-Asn-peptide (key enzyme of biosynthesis of complex and hybrid N-glycans)
Substrates and products: UDP-N-acetyl-D-glucosamine + alpha-D-mannosyl-1,6-(alpha-D-mannosyl-1,3)-alpha-D-mannosyl-1,6-(alpha-D-mannosyl-1,3)-beta-D-mannosyl-1,4-N-acetyl-D-glucosaminyl-R -> UDP + alpha-D-mannosyl-1,6-(alpha-D-mannosyl-1,3)-alpha-D-mannosyl-1,6-(N-acetyl-D-glucosaminyl-1,2-alpha-D-mannosyl-1,3)-beta-D-mannosyl-1,4-N-acetyl-D-glucosaminyl-R (substrate specificity; product: R: 1,4-N-acetyl-D-glucosaminyl-Asn); UDP-N-acetyl-D-glucosamine + alpha-D-mannosyl-1,6-(alpha-D-mannosyl-1,3)-alpha-D-mannosyl-1,6-(alpha-D-mannosyl-1,3)-beta-D-mannosyl-1,4-N-acetyl-D-glucosaminyl-R -> UDP + alpha-D-mannosyl-1,6-(alpha-D-mannosyl-1,3)-alpha-D-mannosyl-1,6-(N-acetyl-D-glucosaminyl-1,2-alpha-D-mannosyl-1,3)-beta-D-mannosyl-1,4-N-acetyl-D-glucosaminyl-R (substrate specificity; product: transfers an N-acetylglucosamine in beta-1,2-linkage to mannosyl-1,3-beta-mannosyl-terminus); UDP-N-acetyl-D-glucosamine + alpha-D-mannosyl-1,6-(alpha-D-mannosyl-1,3)-alpha-D-mannosyl-1,6-(alpha-D-mannosyl-1,3)-beta-D-mannosyl-1,4-N-acetyl-D-glucosaminyl-R -> UDP + alpha-D-mannosyl-1,6-(alpha-D-mannosyl-1,3)-alpha-D-mannosyl-1,6-(N-acetyl-D-glucosaminyl-1,2-alpha-D-mannosyl-1,3)-beta-D-mannosyl-1,4-N-acetyl-D-glucosaminyl-R (essential for activity: unsubstituted equatorial hydroxyl on C-4 of beta-linked mannosyl-residue; product: R: 1,4-N-acetyl-D-glucosaminyl-Asn); UDP-N-acetyl-D-glucosamine + alpha-D-mannosyl-1,6-(alpha-D-mannosyl-1,3)-alpha-D-mannosyl-1,6-(alpha-D-mannosyl-1,3)-beta-D-mannosyl-1,4-N-acetyl-D-glucosaminyl-R -> UDP + alpha-D-mannosyl-1,6-(alpha-D-mannosyl-1,3)-alpha-D-mannosyl-1,6-(N-acetyl-D-glucosaminyl-1,2-alpha-D-mannosyl-1,3)-beta-D-mannosyl-1,4-N-acetyl-D-glucosaminyl-R (essential for activity: unsubstituted equatorial hydroxyl on C-4 of beta-linked mannosyl-residue; product: transfers an N-acetylglucosamine in beta-1,2-linkage to mannosyl-1,3-beta-mannosyl-terminus); UDP-N-acetyl-D-glucosamine + alpha-D-mannosyl-1,6-(alpha-D-mannosyl-1,3)-alpha-D-mannosyl-1,6-(alpha-D-mannosyl-1,3)-beta-D-mannosyl-1,4-N-acetyl-D-glucosaminyl-R -> UDP + alpha-D-mannosyl-1,6-(alpha-D-mannosyl-1,3)-alpha-D-mannosyl-1,6-(N-acetyl-D-glucosaminyl-1,2-alpha-D-mannosyl-1,3)-beta-D-mannosyl-1,4-N-acetyl-D-glucosaminyl-R (R: 1,4-N-acetyl-D-glucosaminyl-Asn; product: R: 1,4-N-acetyl-D-glucosaminyl-Asn); UDP-N-acetyl-D-glucosamine + alpha-D-mannosyl-1,6-(alpha-D-mannosyl-1,3)-alpha-D-mannosyl-1,6-(alpha-D-mannosyl-1,3)-beta-D-mannosyl-1,4-N-acetyl-D-glucosaminyl-R -> UDP + alpha-D-mannosyl-1,6-(alpha-D-mannosyl-1,3)-alpha-D-mannosyl-1,6-(N-acetyl-D-glucosaminyl-1,2-alpha-D-mannosyl-1,3)-beta-D-mannosyl-1,4-N-acetyl-D-glucosaminyl-R (R: 1,4-N-acetyl-D-glucosaminyl-Asn; product: transfers an N-acetylglucosamine in beta-1,2-linkage to mannosyl-1,3-beta-mannosyl-terminus); UDP-N-acetyl-D-glucosamine + alpha-D-mannosyl-1,6-(alpha-D-mannosyl-1,3)-alpha-D-mannosyl-1,6-(alpha-D-mannosyl-1,3)-beta-D-mannosyl-1,4-N-acetyl-D-glucosaminyl-R -> UDP + alpha-D-mannosyl-1,6-(alpha-D-mannosyl-1,3)-alpha-D-mannosyl-1,6-(N-acetyl-D-glucosaminyl-1,2-alpha-D-mannosyl-1,3)-beta-D-mannosyl-1,4-N-acetyl-D-glucosaminyl-R (an axial 2-hydroxyl group on the beta-linked mannose of the substrate are essential for the enzyme; product: R: 1,4-N-acetyl-D-glucosaminyl-Asn); UDP-N-acetyl-D-glucosamine + alpha-D-mannosyl-1,6-(alpha-D-mannosyl-1,3)-alpha-D-mannosyl-1,6-(alpha-D-mannosyl-1,3)-beta-D-mannosyl-1,4-N-acetyl-D-glucosaminyl-R -> UDP + alpha-D-mannosyl-1,6-(alpha-D-mannosyl-1,3)-alpha-D-mannosyl-1,6-(N-acetyl-D-glucosaminyl-1,2-alpha-D-mannosyl-1,3)-beta-D-mannosyl-1,4-N-acetyl-D-glucosaminyl-R (an axial 2-hydroxyl group on the beta-linked mannose of the substrate are essential for the enzyme; product: transfers an N-acetylglucosamine in beta-1,2-linkage to mannosyl-1,3-beta-mannosyl-terminus)
Inhibitors (-): alpha-D-Mannosyl-1,3-(alpha-D-mannosyl-1,6)-4-O-methyl-beta-D-mannosyl-1,4-N-acetyl-D-glucosamine (weak)
KM: elimination of 4-hydroxyl of the alpha-1,3-linked mannose of the substrate increases the Km-value 20fold
Source tissue: liver
Names used: GlcNAc-T I

Oppenheimer, C.L.; Hill, R.L. Purification and characterization of a rabbit liver alpha 1-3 mannoside beta 1-2 N-acetylglucosaminyltransferase (1981), J. Biol. Chem., 256, 799-804.
Organisms: Oryctolagus cuniculus
Substrates and products: UDP-N-acetyl-alpha-D-glucosamine + -> ?; UDP-N-acetyl-D-glucosamine + alpha-D-mannosyl-1,3-(alpha-D-mannosyl-1,6)-beta-D-mannosyl-1,4-N-acetyl-D-glucosaminyl-R -> UDP + N-acetyl-D-glucosaminyl-1,2-alpha-D-mannosyl-1,3-(alpha-D-mannosyl-1,6)-beta-D-mannosyl-1,4-N-acetyl-D-glucosaminyl-R (R: H; product: R: H); UDP-N-acetyl-D-glucosamine + alpha-D-mannosyl-1,3-beta-D-mannosyl-1,4-N-acetyl-D-glucosamine -> UDP + N-acetyl-D-glucosaminyl-1,2-alpha-D-mannosyl-1,3-beta-D-mannosyl-1,4-N-acetyl-D-glucosamine; UDP-N-acetyl-D-glucosamine + alpha-D-mannosyl-1,6-(alpha-D-mannosyl-1,3)-alpha-D-mannosyl-1,6-(alpha-D-mannosyl-1,3)-beta-D-mannosyl-1,4-N-acetyl-D-glucosaminyl-R -> UDP + alpha-D-mannosyl-1,6-(alpha-D-mannosyl-1,3)-alpha-D-mannosyl-1,6-(N-acetyl-D-glucosaminyl-1,2-alpha-D-mannosyl-1,3)-beta-D-mannosyl-1,4-N-acetyl-D-glucosaminyl-R (substrate specificity; product: R: H); UDP-N-acetyl-D-glucosamine + alpha-D-mannosyl-1,6-(alpha-D-mannosyl-1,3)-alpha-D-mannosyl-1,6-(alpha-D-mannosyl-1,3)-beta-D-mannosyl-1,4-N-acetyl-D-glucosaminyl-R -> UDP + alpha-D-mannosyl-1,6-(alpha-D-mannosyl-1,3)-alpha-D-mannosyl-1,6-(N-acetyl-D-glucosaminyl-1,2-alpha-D-mannosyl-1,3)-beta-D-mannosyl-1,4-N-acetyl-D-glucosaminyl-R (R: H; product: R: H); UDP-N-acetyl-D-glucosamine + dehexoso-orosomucoid -> ?; UDP-N-acetyl-D-glucosamine + N-acetyl-D-glucosaminyl-1,2-alpha-D-mannosyl-1,3-(alpha-D-mannosyl-1,6)-beta-D-mannosyl-1,4-N-acetylglucosamine-1,4-(fucose-1,6)-N-acetyl-glucosamine-Asn-peptide -> UDP + N-acetyl-D-glucosaminyl-1,2-alpha-D-mannosyl-1,3-(N-acetyl-D-glucosaminyl-1,2-alpha-D-mannosyl-1,6)-beta-D-mannosyl-1,4-N-acetylglucosamine-1,4-(fucose-1,6)-N-acetyl-glucosamine-Asn-peptide (no activity)
Metals and ions: Ba2+ (no activation); Ca2+ (slight activation); Cd2+ (activation); Cd2+ (78% efficiency); Co2+ (activation); Co2+ (91% efficiency); Fe2+ (activation); Fe2+ (slight); Mg2+ (activation); Mg2+ (61% efficiency); Mn2+ (requirement); no activation by Cu2+; no activation by Hg2+; Ni2+ (activation); Ni2+ (34% efficiency); Zn2+ (activation); Zn2+ (19% efficiency)
Inhibitors (-): EDTA (3 mM); high ionic strength, e.g. 0.1 M NaCl; UDP
KM: 0.45 mM for alpha-D-mannosyl-1,6-(alpha-D-mannosyl-1,3)-alpha-D-mannosyl-1,6-(alpha-D-mannosyl-1,3)-beta-D-mannosyl-1,4-N-acetyl-D-glucosamine
Specific activity: 2.51 µmol/min/mg (purified enzyme)
Source tissue: liver
Subunits: x * 58000 + x * 46000, SDS-PAGE
Molecular weight: two MW-species; 46000 Da (x * 58000 + x * 46000, SDS-PAGE); 58000 Da (x * 58000 + x * 46000, SDS-PAGE)
pH optimum: 6.3
pH range: 5.8-6.7
Temperature optimum: 37 °C (assay at)
Stability: repeated freeze-thawing, stable to
Storage: -20°C, 20% glycerol v/v, up to a year

Mendicino, J.; Chandrasekaran, E.V.; Rao Anumula, K.; Davila, M. Isolation and properties of alpha-D-mannose: beta-1,2-N-acetylglucosaminyltransferase from trachea mucosa (1981), Biochemistry, 20, 967-976.
Organisms: Sus scrofa
Substrates and products: UDP-N-acetyl-D-glucosamine + alpha-D-mannosyl-1,6-(alpha-D-mannosyl-1,3)-alpha-D-mannosyl-1,6-(alpha-D-mannosyl-1,3)-beta-D-mannosyl-1,4-N-acetyl-D-glucosaminyl-R -> UDP + alpha-D-mannosyl-1,6-(alpha-D-mannosyl-1,3)-alpha-D-mannosyl-1,6-(N-acetyl-D-glucosaminyl-1,2-alpha-D-mannosyl-1,3)-beta-D-mannosyl-1,4-N-acetyl-D-glucosaminyl-R (substrate specificity; product: transfers an N-acetylglucosamine in beta-1,2-linkage to mannosyl-1,3-beta-mannosyl-terminus); UDP-N-acetyl-D-glucosamine + alpha-D-mannosyl-1,6-(alpha-D-mannosyl-1,3)-alpha-D-mannosyl-1,6-(alpha-D-mannosyl-1,3)-beta-D-mannosyl-1,4-N-acetyl-D-glucosaminyl-R -> UDP + alpha-D-mannosyl-1,6-(alpha-D-mannosyl-1,3)-alpha-D-mannosyl-1,6-(N-acetyl-D-glucosaminyl-1,2-alpha-D-mannosyl-1,3)-beta-D-mannosyl-1,4-N-acetyl-D-glucosaminyl-R (absolute specificity for terminal branched mannosyl residues; product: transfers an N-acetylglucosamine in beta-1,2-linkage to mannosyl-1,3-beta-mannosyl-terminus); UDP-N-acetyl-D-glucosamine + glycopeptides prepared from porcine IgC -> ?; UDP-N-acetyl-D-glucosamine + ovalbumin -> ? (substrate: glycopeptides prepared from ovalbumin)
Metals and ions: Mn2+ (requirement)
Specific activity: 3.37 µmol/min/mg (purified enzyme)
Localisation: cytosol; microsome
Source tissue: tracheal mucosa
Stability: freeze-thawing, solubilized enzyme, unstable to; Triton X-100, 0.1%, and albumin, 0.01%, stabilize solubilized enzyme
Storage: 3°C, at least a month
Purification: affinity chromatography

Harpaz, N.; Schachter, H. Control of glycoprotein synthesis. Bovine colostrum UDP-N-acetylglucosamine:alpha-D-mannoside beta 2-N-acetylglucosaminyltransferase I. Separation from UDP-N-acetylglucosamine:alpha-D-mannoside beta 2-N-acetylglucosaminyltransferase II, partial purification, and substrate specificity (1980), J. Biol. Chem., 255, 4885-4893.
Organisms: Bos taurus
Natural substrates and products: UDP-N-acetyl-D-glucosamine + ovalbumin glycopeptide V -> UDP + ovalbumin glycopeptide IIIA (physiological substrate)
Substrates and products: UDP-N-acetyl-D-glucosamine + alpha-D-mannosyl-1,3-(alpha-D-mannosyl-1,6)-beta-D-mannosyl-1,4-N-acetyl-D-glucosaminyl-R -> UDP + N-acetyl-D-glucosaminyl-1,2-alpha-D-mannosyl-1,3-(alpha-D-mannosyl-1,6)-beta-D-mannosyl-1,4-N-acetyl-D-glucosaminyl-R (R: H); UDP-N-acetyl-D-glucosamine + alpha-D-mannosyl-1,3-beta-D-mannosyl-1,4-N-acetyl-D-glucosamine -> UDP + N-acetyl-D-glucosaminyl-1,2-alpha-D-mannosyl-1,3-beta-D-mannosyl-1,4-N-acetyl-D-glucosamine; UDP-N-acetyl-D-glucosamine + alpha-D-mannosyl-1,6-(alpha-D-mannosyl-1,3)-alpha-D-mannosyl-1,6-(alpha-D-mannosyl-1,3)-beta-D-mannosyl-1,4-N-acetyl-D-glucosaminyl-R -> UDP + alpha-D-mannosyl-1,6-(alpha-D-mannosyl-1,3)-alpha-D-mannosyl-1,6-(N-acetyl-D-glucosaminyl-1,2-alpha-D-mannosyl-1,3)-beta-D-mannosyl-1,4-N-acetyl-D-glucosaminyl-R (R: H; product: R: H); UDP-N-acetyl-D-glucosamine + alpha-D-mannosyl-1,6-(alpha-D-mannosyl-1,3)-alpha-D-mannosyl-1,6-(alpha-D-mannosyl-1,3)-beta-D-mannosyl-1,4-N-acetyl-D-glucosaminyl-R -> UDP + alpha-D-mannosyl-1,6-(alpha-D-mannosyl-1,3)-alpha-D-mannosyl-1,6-(N-acetyl-D-glucosaminyl-1,2-alpha-D-mannosyl-1,3)-beta-D-mannosyl-1,4-N-acetyl-D-glucosaminyl-R (R: H; product: R: (fucose-1,6)-1,4-N-acetyl-D-glucosaminyl-Asn); UDP-N-acetyl-D-glucosamine + alpha-D-mannosyl-1,6-(alpha-D-mannosyl-1,3)-alpha-D-mannosyl-1,6-(alpha-D-mannosyl-1,3)-beta-D-mannosyl-1,4-N-acetyl-D-glucosaminyl-R -> UDP + alpha-D-mannosyl-1,6-(alpha-D-mannosyl-1,3)-alpha-D-mannosyl-1,6-(N-acetyl-D-glucosaminyl-1,2-alpha-D-mannosyl-1,3)-beta-D-mannosyl-1,4-N-acetyl-D-glucosaminyl-R (R: H; product: R: 1,4-N-acetyl-D-glucosaminyl-Asn); UDP-N-acetyl-D-glucosamine + alpha-D-mannosyl-1,6-(alpha-D-mannosyl-1,3)-alpha-D-mannosyl-1,6-(alpha-D-mannosyl-1,3)-beta-D-mannosyl-1,4-N-acetyl-D-glucosaminyl-R -> UDP + alpha-D-mannosyl-1,6-(alpha-D-mannosyl-1,3)-alpha-D-mannosyl-1,6-(N-acetyl-D-glucosaminyl-1,2-alpha-D-mannosyl-1,3)-beta-D-mannosyl-1,4-N-acetyl-D-glucosaminyl-R (R: 4-N-acetyl-D-glucosaminyl-Asn-peptide; product: R: H); UDP-N-acetyl-D-glucosamine + alpha-D-mannosyl-1,6-(alpha-D-mannosyl-1,3)-alpha-D-mannosyl-1,6-(alpha-D-mannosyl-1,3)-beta-D-mannosyl-1,4-N-acetyl-D-glucosaminyl-R -> UDP + alpha-D-mannosyl-1,6-(alpha-D-mannosyl-1,3)-alpha-D-mannosyl-1,6-(N-acetyl-D-glucosaminyl-1,2-alpha-D-mannosyl-1,3)-beta-D-mannosyl-1,4-N-acetyl-D-glucosaminyl-R (R: 4-N-acetyl-D-glucosaminyl-Asn-peptide; product: R: (fucose-1,6)-1,4-N-acetyl-D-glucosaminyl-Asn); UDP-N-acetyl-D-glucosamine + alpha-D-mannosyl-1,6-(alpha-D-mannosyl-1,3)-alpha-D-mannosyl-1,6-(alpha-D-mannosyl-1,3)-beta-D-mannosyl-1,4-N-acetyl-D-glucosaminyl-R -> UDP + alpha-D-mannosyl-1,6-(alpha-D-mannosyl-1,3)-alpha-D-mannosyl-1,6-(N-acetyl-D-glucosaminyl-1,2-alpha-D-mannosyl-1,3)-beta-D-mannosyl-1,4-N-acetyl-D-glucosaminyl-R (R: 4-N-acetyl-D-glucosaminyl-Asn-peptide; product: R: 1,4-N-acetyl-D-glucosaminyl-Asn); UDP-N-acetyl-D-glucosamine + alpha-D-mannosyl-1,6-(alpha-D-mannosyl-1,3)-alpha-D-mannosyl-1,6-(alpha-D-mannosyl-1,3)-beta-D-mannosyl-1,4-N-acetyl-D-glucosaminyl-R -> UDP + alpha-D-mannosyl-1,6-(alpha-D-mannosyl-1,3)-alpha-D-mannosyl-1,6-(N-acetyl-D-glucosaminyl-1,2-alpha-D-mannosyl-1,3)-beta-D-mannosyl-1,4-N-acetyl-D-glucosaminyl-R (can act on alpha-mannosyl-1,6-beta-mannosyl-terminus if alpha-mannosyl-1,3-beta-mannosyl-terminus is not available, appreciable higher Km-value; product: R: H); UDP-N-acetyl-D-glucosamine + alpha-D-mannosyl-1,6-(alpha-D-mannosyl-1,3)-alpha-D-mannosyl-1,6-(alpha-D-mannosyl-1,3)-beta-D-mannosyl-1,4-N-acetyl-D-glucosaminyl-R -> UDP + alpha-D-mannosyl-1,6-(alpha-D-mannosyl-1,3)-alpha-D-mannosyl-1,6-(N-acetyl-D-glucosaminyl-1,2-alpha-D-mannosyl-1,3)-beta-D-mannosyl-1,4-N-acetyl-D-glucosaminyl-R (can act on alpha-mannosyl-1,6-beta-mannosyl-terminus if alpha-mannosyl-1,3-beta-mannosyl-terminus is not available, appreciable higher Km-value; product: R: (fucose-1,6)-1,4-N-acetyl-D-glucosaminyl-Asn); UDP-N-acetyl-D-glucosamine + alpha-D-mannosyl-1,6-(alpha-D-mannosyl-1,3)-alpha-D-mannosyl-1,6-(alpha-D-mannosyl-1,3)-beta-D-mannosyl-1,4-N-acetyl-D-glucosaminyl-R -> UDP + alpha-D-mannosyl-1,6-(alpha-D-mannosyl-1,3)-alpha-D-mannosyl-1,6-(N-acetyl-D-glucosaminyl-1,2-alpha-D-mannosyl-1,3)-beta-D-mannosyl-1,4-N-acetyl-D-glucosaminyl-R (can act on alpha-mannosyl-1,6-beta-mannosyl-terminus if alpha-mannosyl-1,3-beta-mannosyl-terminus is not available, appreciable higher Km-value; product: R: 1,4-N-acetyl-D-glucosaminyl-Asn)
Substrates and products: UDP-N-acetyl-D-glucosamine + alpha-D-mannosyl-1,6-(alpha-D-mannosyl-1,3)-alpha-D-mannosyl-1,6-(alpha-D-mannosyl-1,3)-beta-D-mannosyl-1,4-N-acetyl-D-glucosaminyl-R -> UDP + alpha-D-mannosyl-1,6-(alpha-D-mannosyl-1,3)-alpha-D-mannosyl-1,6-(N-acetyl-D-glucosaminyl-1,2-alpha-D-mannosyl-1,3)-beta-D-mannosyl-1,4-N-acetyl-D-glucosaminyl-R (does not act on alpha-mannosyl-1,2-alpha-mannosyl-, alpha-mannosyl-1,3-alpha-mannosyl-, alpha-mannosyl-1,6-alpha-mannosyl-termini; product: R: H); UDP-N-acetyl-D-glucosamine + alpha-D-mannosyl-1,6-(alpha-D-mannosyl-1,3)-alpha-D-mannosyl-1,6-(alpha-D-mannosyl-1,3)-beta-D-mannosyl-1,4-N-acetyl-D-glucosaminyl-R -> UDP + alpha-D-mannosyl-1,6-(alpha-D-mannosyl-1,3)-alpha-D-mannosyl-1,6-(N-acetyl-D-glucosaminyl-1,2-alpha-D-mannosyl-1,3)-beta-D-mannosyl-1,4-N-acetyl-D-glucosaminyl-R (does not act on alpha-mannosyl-1,2-alpha-mannosyl-, alpha-mannosyl-1,3-alpha-mannosyl-, alpha-mannosyl-1,6-alpha-mannosyl-termini; product: R: (fucose-1,6)-1,4-N-acetyl-D-glucosaminyl-Asn); UDP-N-acetyl-D-glucosamine + alpha-D-mannosyl-1,6-(alpha-D-mannosyl-1,3)-alpha-D-mannosyl-1,6-(alpha-D-mannosyl-1,3)-beta-D-mannosyl-1,4-N-acetyl-D-glucosaminyl-R -> UDP + alpha-D-mannosyl-1,6-(alpha-D-mannosyl-1,3)-alpha-D-mannosyl-1,6-(N-acetyl-D-glucosaminyl-1,2-alpha-D-mannosyl-1,3)-beta-D-mannosyl-1,4-N-acetyl-D-glucosaminyl-R (does not act on alpha-mannosyl-1,2-alpha-mannosyl-, alpha-mannosyl-1,3-alpha-mannosyl-, alpha-mannosyl-1,6-alpha-mannosyl-termini; product: R: 1,4-N-acetyl-D-glucosaminyl-Asn); UDP-N-acetyl-D-glucosamine + alpha-D-mannosyl-1,6-(alpha-D-mannosyl-1,3)-alpha-D-mannosyl-1,6-(alpha-D-mannosyl-1,3)-beta-D-mannosyl-1,4-N-acetyl-D-glucosaminyl-R -> UDP + alpha-D-mannosyl-1,6-(alpha-D-mannosyl-1,3)-alpha-D-mannosyl-1,6-(N-acetyl-D-glucosaminyl-1,2-alpha-D-mannosyl-1,3)-beta-D-mannosyl-1,4-N-acetyl-D-glucosaminyl-R (R: (fucose-1,6)-1,4-N-acetyl-D-glucosaminyl-Asn; product: R: H); UDP-N-acetyl-D-glucosamine + alpha-D-mannosyl-1,6-(alpha-D-mannosyl-1,3)-alpha-D-mannosyl-1,6-(alpha-D-mannosyl-1,3)-beta-D-mannosyl-1,4-N-acetyl-D-glucosaminyl-R -> UDP + alpha-D-mannosyl-1,6-(alpha-D-mannosyl-1,3)-alpha-D-mannosyl-1,6-(N-acetyl-D-glucosaminyl-1,2-alpha-D-mannosyl-1,3)-beta-D-mannosyl-1,4-N-acetyl-D-glucosaminyl-R (R: (fucose-1,6)-1,4-N-acetyl-D-glucosaminyl-Asn; product: R: (fucose-1,6)-1,4-N-acetyl-D-glucosaminyl-Asn); UDP-N-acetyl-D-glucosamine + alpha-D-mannosyl-1,6-(alpha-D-mannosyl-1,3)-alpha-D-mannosyl-1,6-(alpha-D-mannosyl-1,3)-beta-D-mannosyl-1,4-N-acetyl-D-glucosaminyl-R -> UDP + alpha-D-mannosyl-1,6-(alpha-D-mannosyl-1,3)-alpha-D-mannosyl-1,6-(N-acetyl-D-glucosaminyl-1,2-alpha-D-mannosyl-1,3)-beta-D-mannosyl-1,4-N-acetyl-D-glucosaminyl-R (R: (fucose-1,6)-1,4-N-acetyl-D-glucosaminyl-Asn; product: R: 1,4-N-acetyl-D-glucosaminyl-Asn); UDP-N-acetyl-D-glucosamine + alpha-D-mannosyl-1,6-(alpha-D-mannosyl-1,3)-alpha-D-mannosyl-1,6-(alpha-D-mannosyl-1,3)-beta-D-mannosyl-1,4-N-acetyl-D-glucosaminyl-R -> UDP + alpha-D-mannosyl-1,6-(alpha-D-mannosyl-1,3)-alpha-D-mannosyl-1,6-(N-acetyl-D-glucosaminyl-1,2-alpha-D-mannosyl-1,3)-beta-D-mannosyl-1,4-N-acetyl-D-glucosaminyl-R (R: 1,4-N-acetyl-D-glucosaminyl-Asn; product: R: H); UDP-N-acetyl-D-glucosamine + alpha-D-mannosyl-1,6-(alpha-D-mannosyl-1,3)-alpha-D-mannosyl-1,6-(alpha-D-mannosyl-1,3)-beta-D-mannosyl-1,4-N-acetyl-D-glucosaminyl-R -> UDP + alpha-D-mannosyl-1,6-(alpha-D-mannosyl-1,3)-alpha-D-mannosyl-1,6-(N-acetyl-D-glucosaminyl-1,2-alpha-D-mannosyl-1,3)-beta-D-mannosyl-1,4-N-acetyl-D-glucosaminyl-R (R: 1,4-N-acetyl-D-glucosaminyl-Asn; product: R: (fucose-1,6)-1,4-N-acetyl-D-glucosaminyl-Asn); UDP-N-acetyl-D-glucosamine + alpha-D-mannosyl-1,6-(alpha-D-mannosyl-1,3)-alpha-D-mannosyl-1,6-(alpha-D-mannosyl-1,3)-beta-D-mannosyl-1,4-N-acetyl-D-glucosaminyl-R -> UDP + alpha-D-mannosyl-1,6-(alpha-D-mannosyl-1,3)-alpha-D-mannosyl-1,6-(N-acetyl-D-glucosaminyl-1,2-alpha-D-mannosyl-1,3)-beta-D-mannosyl-1,4-N-acetyl-D-glucosaminyl-R (R: 1,4-N-acetyl-D-glucosaminyl-Asn; product: R: 1,4-N-acetyl-D-glucosaminyl-Asn)
Substrates and products: UDP-N-acetyl-D-glucosamine + N-acetyl-D-glucosaminyl-1,2-alpha-D-mannosyl-1,3-(alpha-D-mannosyl-1,6)-beta-D-mannosyl-1,4-N-acetylglucosamine-1,4-(fucose-1,6)-N-acetyl-glucosamine-Asn-peptide -> UDP + N-acetyl-D-glucosaminyl-1,2-alpha-D-mannosyl-1,3-(N-acetyl-D-glucosaminyl-1,2-alpha-D-mannosyl-1,6)-beta-D-mannosyl-1,4-N-acetylglucosamine-1,4-(fucose-1,6)-N-acetyl-glucosamine-Asn-peptide (poor substrate); UDP-N-acetyl-D-glucosamine + ovalbumin glycopeptide III A-C -> ?; UDP-N-acetyl-D-glucosamine + ovalbumin glycopeptide IV -> ?; UDP-N-acetyl-D-glucosamine + ovalbumin glycopeptide V -> UDP + ovalbumin glycopeptide IIIA (best substrate)
Metals and ions: Mn2+ (requirement); Mn2+ (18-26 mM)
Inhibitors (-): EDTA (3 mM)
KM: 0.1 mM for UDP-N-acetyl-D-glucosamine; 0.12 mM for ovalbumin glycopeptide V; 0.2 mM for alpha-D-mannosyl-1,3-(alpha-D-mannosyl-1,6)-beta-D-mannosyl-1,4-N-acetyl-D-glucosaminyl-R (immunoglobulin G glycopeptide); 7.4 mM for alpha-mannosyl-1,3-beta-mannosyl-1,4-N-acetylglucosamine; 10 mM for N-acetyl-D-glucosaminyl-1,2-alpha-D-mannosyl-1,3-(alpha-D-mannosyl-1,6)-beta-D-mannosyl-1,4-N-acetyl-D-glucosaminyl-R (immunoglobulin G glycopeptide)
Specific activity: 0.079 µmol/min/mg (alpha-D-mannosyl-1,3-(alpha-D-mannosyl-1,6)-beta-D-mannosyl-1,4-N-acetyl-D-glucosaminyl-R immunoglobulin G glycopeptide); 0.106 µmol/min/mg (alpha1-acid glycoprotein treated with mild acid, beta-galactosidase and beta-N-acetylglucosamidase)
Localisation: cytosol; membrane (not)
Source tissue: colostrum
pH optimum: 6
Temperature optimum: 37 °C (assay at)
Storage: 4°C, in dilute solution, t1/2: 1 day; 4°C, in the presence of albumin, at least a month
Purification: partial

Miyagi, T.; Tsuiki, S. Studies on UDP-N-acetylglucosamine: alpha-mannoside beta-N-acetylglucosaminyltransferase of rat liver and hepatomas (1981), Biochim. Biophys. Acta, 661, 148-157.
Organisms: Rattus norvegicus
Protein: male Donryu; transferases A and B
Substrates and products: substrates: dolichol phosphate, asialo-bovine submaxillary mucin or galactosylated asialo-bovine submaxillary mucin, different specificities of transferase A and B, overview; UDP-N-acetyl-D-glucosamine + alpha-D-mannosyl-1,6-(alpha-D-mannosyl-1,3)-alpha-D-mannosyl-1,6-(alpha-D-mannosyl-1,3)-beta-D-mannosyl-1,4-N-acetyl-D-glucosaminyl-R -> UDP + alpha-D-mannosyl-1,6-(alpha-D-mannosyl-1,3)-alpha-D-mannosyl-1,6-(N-acetyl-D-glucosaminyl-1,2-alpha-D-mannosyl-1,3)-beta-D-mannosyl-1,4-N-acetyl-D-glucosaminyl-R (R: 1,4-N-acetyl-D-glucosaminyl-Asn; product: R: 1,4-N-acetyl-D-glucosaminyl-Asn); UDP-N-acetyl-D-glucosamine + asialofetuin -> ? (beta-galactosidase-, beta-N-acetylhexosamidase- and alpha-mannosidase-treated asialofetuin, beta-galactosidase- and beta-N-acetylhexosamidase-treated asialofetuin); UDP-N-acetyl-D-glucosamine + beta-galactosidase- and beta-N-acetylhexosamidase-treated asialotransferrin -> ?; UDP-N-acetyl-D-glucosamine + ovalbumin -> ?; UDP-N-acetyl-D-glucosamine + ovalbumin glycopeptide V -> UDP + ovalbumin glycopeptide IIIA (best substrate)
Metals and ions: Mn2+ (requirement); Mn2+ (2 mM)
Activators (+): Triton X-100
KM: 0.33 mM for ovalbumin glycopeptide V (transferase A); 0.44 mM for ovalbumin (transferase A); 4.5 mM for ovalbumin (transferase B)
Specific activity: 0.000015 µmol/min/mg (transferase A, liver); 0.00065 µmol/min/mg (transferase B, hepatoma)
Localisation: cytosol (transferase B, hepatoma); membrane (transferase A)
Source tissue: hepatoma cell (diethylnitrosamine- or dimethylaminoazobenzene-induced hepatoma, Morris 5123D hepatoma or AH-109A, solid or ascitic); liver
pH optimum: 7-7.3
Temperature optimum: 37 °C (assay at)
Purification: partial; two forms: transferase A and B, the latter only in hepatoma

Oppenheimer, C.L.; Eckhardt, A.E.; Hill, R.L. The nonidentity of porcine N-acetylglucosaminyltransferases I and II (1981), J. Biol. Chem., 256, 11477-11482.
Organisms: Sus scrofa
Substrates and products: UDP-N-acetyl-alpha-D-glucosamine + -> ?; UDP-N-acetyl-D-glucosamine + alpha-D-mannosyl-1,3-(alpha-D-mannosyl-1,6)-beta-D-mannosyl-1,4-N-acetyl-D-glucosaminyl-R -> UDP + N-acetyl-D-glucosaminyl-1,2-alpha-D-mannosyl-1,3-(alpha-D-mannosyl-1,6)-beta-D-mannosyl-1,4-N-acetyl-D-glucosaminyl-R (R: H); UDP-N-acetyl-D-glucosamine + alpha-D-mannosyl-1,3-beta-D-mannosyl-1,4-N-acetyl-D-glucosamine -> UDP + N-acetyl-D-glucosaminyl-1,2-alpha-D-mannosyl-1,3-beta-D-mannosyl-1,4-N-acetyl-D-glucosamine; UDP-N-acetyl-D-glucosamine + alpha-D-mannosyl-1,6-(alpha-D-mannosyl-1,3)-alpha-D-mannosyl-1,6-(alpha-D-mannosyl-1,3)-beta-D-mannosyl-1,4-N-acetyl-D-glucosaminyl-R -> UDP + alpha-D-mannosyl-1,6-(alpha-D-mannosyl-1,3)-alpha-D-mannosyl-1,6-(N-acetyl-D-glucosaminyl-1,2-alpha-D-mannosyl-1,3)-beta-D-mannosyl-1,4-N-acetyl-D-glucosaminyl-R (R: H; product: R: H); UDP-N-acetyl-D-glucosamine + N-acetyl-D-glucosaminyl-1,2-alpha-D-mannosyl-1,3-(alpha-D-mannosyl-1,6)-beta-D-mannosyl-1,4-N-acetylglucosamine-1,4-(fucose-1,6)-N-acetyl-glucosamine-Asn-peptide -> UDP + N-acetyl-D-glucosaminyl-1,2-alpha-D-mannosyl-1,3-(N-acetyl-D-glucosaminyl-1,2-alpha-D-mannosyl-1,6)-beta-D-mannosyl-1,4-N-acetylglucosamine-1,4-(fucose-1,6)-N-acetyl-glucosamine-Asn-peptide (no activity)
Metals and ions: Mn2+ (requirement)
Inhibitors (-): Antibodies to pig liver N-acetylglucosaminyltransferase I
KM: 0.39 mM for alpha-D-mannosyl-1,6-(alpha-D-mannosyl-1,3)-alpha-D-mannosyl-1,6-(alpha-D-mannosyl-1,3)-beta-D-mannosyl-1,4-N-acetyl-D-glucosamine
Specific activity: 4.8 µmol/min/mg (liver)
Localisation: microsome
Source tissue: liver; tracheal mucosa
Molecular weight: two MW-species of pig liver enzyme: major MW 52000 and minor MW 59000, SDS-PAGE; 52000 Da (SDS-PAGE); 59000 Da (SDS-PAGE)
Temperature optimum: 37 °C (assay at)
Stability: repeated freeze-thawing, stable to
Storage: -20°C, at least 6 months
Purification: liver

Shao, M.C.; Wold, F. The effect of the protein matrix on glycan processing in glycoproteins. Kinetic analysis of three rat liver Golgi enzymes (1988), J. Biol. Chem., 263, 5771-5774.
Organisms: Rattus norvegicus
Substrates and products: substrates: free and protein-matrix-bound glycans; UDP-N-acetyl-D-glucosamine + alpha-D-mannosyl-1,6-(alpha-D-mannosyl-1,3)-alpha-D-mannosyl-1,6-(alpha-D-mannosyl-1,3)-beta-D-mannosyl-1,4-N-acetyl-D-glucosaminyl-R -> UDP + alpha-D-mannosyl-1,6-(alpha-D-mannosyl-1,3)-alpha-D-mannosyl-1,6-(N-acetyl-D-glucosaminyl-1,2-alpha-D-mannosyl-1,3)-beta-D-mannosyl-1,4-N-acetyl-D-glucosaminyl-R
Metals and ions: Mn2+ (requirement)
KM: kinetic data of free and protein-matrix-bound acceptor substrates
Localisation: Golgi apparatus; membrane
Source tissue: liver
Temperature optimum: 37 °C (assay at)

Moscarello, M.A.; Mitranic, M.M.; Vella, G. Stimulation of bovine milk galactosyltransferase activity by bovine colostrum N-acetylglucosaminyltransferase I (1985), Biochim. Biophys. Acta, 831, 192-200.
Organisms: Bos taurus
Natural substrates and products: UDP-N-acetyl-D-glucosamine + alpha-D-mannosyl-1,6-(alpha-D-mannosyl-1,3)-alpha-D-mannosyl-1,6-(alpha-D-mannosyl-1,3)-beta-D-mannosyl-1,4-N-acetyl-D-glucosaminyl-1,4-N-acetyl-D-glucosaminyl-Asn-peptide -> UDP + alpha-D-mannosyl-1,6-(alpha-D-mannosyl-1,3)-alpha-D-mannosyl-1,6-(N-acetyl-D-glucosaminyl-1,2-alpha-D-mannosyl-1,3)-beta-D-mannosyl-1,4-N-acetyl-D-glucosaminyl-Asn-peptide (stimulates galactosyltransferase of bovine milk)
Substrates and products: UDP-N-acetyl-D-glucosamine + alpha-D-mannosyl-1,6-(alpha-D-mannosyl-1,3)-alpha-D-mannosyl-1,6-(alpha-D-mannosyl-1,3)-beta-D-mannosyl-1,4-N-acetyl-D-glucosaminyl-R -> UDP + alpha-D-mannosyl-1,6-(alpha-D-mannosyl-1,3)-alpha-D-mannosyl-1,6-(N-acetyl-D-glucosaminyl-1,2-alpha-D-mannosyl-1,3)-beta-D-mannosyl-1,4-N-acetyl-D-glucosaminyl-R (R: 1,4-N-acetyl-D-glucosaminyl-Asn; product: R: 1,4-N-acetyl-D-glucosaminyl-Asn); UDP-N-acetyl-D-glucosamine + desialo-degalacto-dehexosamine-orosomucoid -> ?
Metals and ions: Mn2+ (requirement)
KM: interaction with bovine milk galactosyltransferase influences the Km-values
Localisation: cytosol; membrane (not)
Source tissue: colostrum
Temperature optimum: 37 °C (assay at)

Nishikawa, Y.; Pegg, W.; Paulsen, H.; Schachter, H. Control of glycoprotein synthesis. Purification and characterization of rabbit liver UDP-N-acetylglucosamine:alpha-3-D-mannoside beta-1,2-N-acetylglucosaminyltransferase I (1988), J. Biol. Chem., 263, 8270-8281.
Organisms: Oryctolagus cuniculus
Reaction and mechanism: UDP-N-acetyl-alpha-D-glucosamine + Man5GlcNAc2-[protein] = UDP + Man5GlcNAc3-[protein] (mechanism)
Natural substrates and products: UDP-N-acetyl-D-glucosamine + alpha-D-mannosyl-1,6-(alpha-D-mannosyl-1,3)-alpha-D-mannosyl-1,6-(alpha-D-mannosyl-1,3)-beta-D-mannosyl-1,4-N-acetyl-D-glucosaminyl-1,4-N-acetyl-D-glucosaminyl-Asn-peptide -> UDP + alpha-D-mannosyl-1,6-(alpha-D-mannosyl-1,3)-alpha-D-mannosyl-1,6-(N-acetyl-D-glucosaminyl-1,2-alpha-D-mannosyl-1,3)-beta-D-mannosyl-1,4-N-acetyl-D-glucosaminyl-Asn-peptide (key enzyme of biosynthesis of complex and hybrid N-glycans)
Substrates and products: acts on synthetic substrate analogues; no acceptor substrates are N-acetyl-D-glucosamine, N-acetyl-D-glucosaminyl-1,2-alpha-D-mannosyl-1,3-(N-acetyl-D-glucosaminyl-1,2-alpha-D-mannosyl-1,6)-beta-D-mannosyl-1,4-N-acetyl-D-glucosaminyl-1,4-N-acetyl-D-glucosaminyl-Asn; UDP + alpha-D-mannosyl-1,3-(alpha-D-mannosyl-1,6)-beta-D-mannosyl-1,4-N-acetyl-D-glucosamine -> ?; UDP-N-acetyl-D-glucosamine + alpha-D-mannosyl-1,3-(alpha-D-mannosyl-1,6)-beta-D-mannosyl-1,4-N-acetyl-D-glucosaminyl-R -> UDP + N-acetyl-D-glucosaminyl-1,2-alpha-D-mannosyl-1,3-(alpha-D-mannosyl-1,6)-beta-D-mannosyl-1,4-N-acetyl-D-glucosaminyl-R (R: H; product: R: H); UDP-N-acetyl-D-glucosamine + alpha-D-mannosyl-1,3-(alpha-D-mannosyl-1,6)-beta-D-mannosyl-1,4-N-acetyl-D-glucosaminyl-R -> UDP + N-acetyl-D-glucosaminyl-1,2-alpha-D-mannosyl-1,3-(alpha-D-mannosyl-1,6)-beta-D-mannosyl-1,4-N-acetyl-D-glucosaminyl-R (1,4-N-acetyl-D-glucosaminyl-Asn; product: R: H); UDP-N-acetyl-D-glucosamine + alpha-D-mannosyl-1,3-(alpha-D-mannosyl-1,6)-beta-D-mannosyl-1,4-N-acetyl-D-glucosaminyl-R -> UDP + N-acetyl-D-glucosaminyl-1,2-alpha-D-mannosyl-1,3-(alpha-D-mannosyl-1,6)-beta-D-mannosyl-1,4-N-acetyl-D-glucosaminyl-R (synthetic-beta-D-mannosyl-(1,6-anhydro)-derivative acts as substrate, too; product: R: H); UDP-N-acetyl-D-glucosamine + alpha-D-mannosyl-1,6-(alpha-D-mannosyl-1,3)-alpha-D-mannosyl-1,6-(alpha-D-mannosyl-1,3)-beta-D-mannosyl-1,4-N-acetyl-D-glucosaminyl-R -> UDP + alpha-D-mannosyl-1,6-(alpha-D-mannosyl-1,3)-alpha-D-mannosyl-1,6-(N-acetyl-D-glucosaminyl-1,2-alpha-D-mannosyl-1,3)-beta-D-mannosyl-1,4-N-acetyl-D-glucosaminyl-R (substrate specificity; product: R: 1,4-N-acetyl-D-glucosaminyl-Asn); UDP-N-acetyl-D-glucosamine + alpha-D-mannosyl-1,6-(alpha-D-mannosyl-1,3)-alpha-D-mannosyl-1,6-(alpha-D-mannosyl-1,3)-beta-D-mannosyl-1,4-N-acetyl-D-glucosaminyl-R -> UDP + alpha-D-mannosyl-1,6-(alpha-D-mannosyl-1,3)-alpha-D-mannosyl-1,6-(N-acetyl-D-glucosaminyl-1,2-alpha-D-mannosyl-1,3)-beta-D-mannosyl-1,4-N-acetyl-D-glucosaminyl-R (essential for activity: unsubstituted equatorial hydroxyl on C-4 of beta-linked mannosyl-residue; product: R: 1,4-N-acetyl-D-glucosaminyl-Asn); UDP-N-acetyl-D-glucosamine + alpha-D-mannosyl-1,6-(alpha-D-mannosyl-1,3)-alpha-D-mannosyl-1,6-(alpha-D-mannosyl-1,3)-beta-D-mannosyl-1,4-N-acetyl-D-glucosaminyl-R -> UDP + alpha-D-mannosyl-1,6-(alpha-D-mannosyl-1,3)-alpha-D-mannosyl-1,6-(N-acetyl-D-glucosaminyl-1,2-alpha-D-mannosyl-1,3)-beta-D-mannosyl-1,4-N-acetyl-D-glucosaminyl-R (R: 1,4-N-acetyl-D-glucosaminyl-Asn; product: R: 1,4-N-acetyl-D-glucosaminyl-Asn)
Metals and ions: Ba2+ (slight activation); Ca2+ (slight activation); Cd2+ (activation); Cd2+ (can substitute for Mn2+ with 20%); Co2+ (activation); Co2+ (can substitute for Mn2+ with 80%); Fe2+ (activation); Fe2+ (can substitute for Mn2+ with 65% efficiency); Mg2+ (activation); Mg2+ (can substitute for Mn2+ with 40%); Mn2+ (requirement); no activation by Cu2+; no activation by Sr2+, Pb2+; Ni2+ (activation); Ni2+ (can substitute for Mn2+ with 20%); Sn2+ (slight activation); Zn2+ (activation); Zn2+ (can substitute for Mn2+ with 8%)
Activators (+): no activation by 2-mercaptoethanol; Triton X-100
Inhibitors (-): 2'-dUDP (weak); 2'-O-Methyl-UDP (weak); 5-Bromo-UTP; 5-Mercury-UDP; alpha-D-mannosyl-1,6-(N-acetyl-D-glucosaminyl-1,2-alpha-D-mannosyl-1,3)-beta-D-mannosyl-1,4-N-acetyl-D-glucosaminyl-R; no inhibitors are CDP, UDPhexanolamine, AMP; TDP; UDP; UDP-glucose (weak); UDP-N-acetylgalactosamine (weak); UDP-N-acetylglucosamine (competitively to UDP); UMP (weak); UTP (weak)
Ki: 0.034 mM for UDP-N-acetylglucosamine; 1.8 mM for alpha-D-mannosyl-1,6-(N-acetyl-D-glucosaminyl-1,2-alpha-D-mannosyl-1,3)-beta-D-mannosyl-1,4-N-acetyl-D-glucosaminyl-R
KM: kinetic study; 0.0384 mM for UDP-N-acetyl-D-glucosamine; 0.0384 mM for alpha-D-mannosyl-1,3-(alpha-D-mannosyl-1,6)-beta-D-mannosyl-1,4-N-acetyl-D-glucosaminyl-R; 2.03 mM for alpha-D-mannosyl-1,3-(alpha-D-mannosyl-1,6)-beta-D-mannosyl-1,4-N-acetyl-D-glucosamine
Specific activity: 19.8 µmol/min/mg (low-molecular weight form)
Localisation: membrane
Source tissue: liver
Subunits: x * 45000 + x * 50000 + x * 54000, low molecular weight form, SDS-PAGE, major band: MW 45000
Molecular weight: separable by gel filtration; two MW-species; 45000 Da (x * 45000 + x * 50000 + x * 54000, low molecular weight form, SDS-PAGE, major band: MW 45000); 50000 Da (x * 45000 + x * 50000 + x * 54000, low molecular weight form, SDS-PAGE, major band: MW 45000); 54000 Da (x * 45000 + x * 50000 + x * 54000, low molecular weight form, SDS-PAGE, major band: MW 45000)
pH optimum: 5.6
pH range: 5.1-6.9 (about half-maximal activity at pH 5.1 and about 70% of maximal activity at pH 6.9)
Temperature optimum: 37 °C (assay at)
Purification: two molecular weight forms separable by gel filtration, purification of low-molecular weight form